Signalling family: HLA recognition: KIR
Organism: Homo sapiens
Source: ICELLNET v2

Ligand -> receptor pairs (+ joins subunits):
- TAFA2 -> KIR2DL5A (PMID 36178190)
- PVR -> KIR2DL5A (PMID 32822567, 35922511)
- PVR -> KIR2DL5B (PMID 32822567)
- HLA-C -> KIR2DS1 (PMID 28546555)
- HLA-A -> KIR2DS2 (PMID 24550293)
- HLA-C -> KIR2DS2 (PMID 28916719)
- HLA-A -> KIR2DS4 (PMID 19858347)
- HLA-C -> KIR2DS4 (PMID 31138701, 27455421)
- TAFA2 -> KIR3DL1 (PMID 36178190)
- TAFA2 -> KIR3DL2 (PMID 36178190)
- HLA-F -> KIR3DS1 (PMID 27455421)
- HLA-B -> KIR3DS1 (PMID 28603523)

Ligand-side genes: HLA-A (HLA class I histocompatibility antigen, A alpha chain); HLA-B (HLA class I histocompatibility antigen, B alpha chain); HLA-C (HLA class I histocompatibility antigen, C alpha chain); HLA-F (HLA class I histocompatibility antigen, alpha chain F); PVR (Poliovirus receptor); TAFA2 (Chemokine-like protein TAFA-2)
Receptor genes: KIR2DL5A (Killer cell immunoglobulin-like receptor 2DL5A); KIR2DL5B (Killer cell immunoglobulin-like receptor 2DL5B); KIR2DS1 (Killer cell immunoglobulin-like receptor 2DS1); KIR2DS2 (Killer cell immunoglobulin-like receptor 2DS2); KIR2DS4 (Killer cell immunoglobulin-like receptor 2DS4); KIR3DL1 (Killer cell immunoglobulin-like receptor 3DL1); KIR3DL2 (Killer cell immunoglobulin-like receptor 3DL2); KIR3DS1 (Killer cell immunoglobulin-like receptor 3DS1)